A drug

[Properties]
Formula: C12H19N2O2
Exact mass: 223.1447
Mol weight: 223.29

[Efficacy]
Acetylcholinesterase inhibitor

[Targets]
ACHE

[Pathways of the targets]
Glycerophospholipid metabolism (hsa00564)
Cholinergic synapse (hsa04725)

[Class]
Neuropsychiatric agent
DG01595  Cholinesterase inhibitor
DG01593  Acetylcholinesterase inhibitor
DG01719  Parasympathomimetic agent

This drug is Neostigmine (BAN).
KEGG drug D08261
Also called: Prostigmin (TN)

[Classification]
Anatomical Therapeutic Chemical (ATC) classification > N NERVOUS SYSTEM > N07 OTHER NERVOUS SYSTEM DRUGS > N07A PARASYMPATHOMIMETICS > N07AA Anticholinesterases > N07AA01 Neostigmine
Anatomical Therapeutic Chemical (ATC) classification > S SENSORY ORGANS > S01 OPHTHALMOLOGICALS > S01E ANTIGLAUCOMA PREPARATIONS AND MIOTICS > S01EB Parasympathomimetics > S01EB06 Neostigmine
Risk category of Japanese OTC drugs > Third-class OTC drugs > Inorganic and organic chemicals > Neostigmine
Drug groups > Neuropsychiatric agent > DG01595  Cholinesterase inhibitor > DG01593  Acetylcholinesterase inhibitor > DG00987  Neostigmine
Drug groups > Neuropsychiatric agent > DG01719  Parasympathomimetic agent > DG00987  Neostigmine
Target-based classification of drugs > Enzymes > Hydrolases (EC3) > Carboxylic-ester hydrolases > ACHE

[Comment]
Reversible cholinesterase inhibitor
Physostigmine derivative
Same as: C07258
ATC code: N07AA01 S01EB06
Chemical structure group: DG00987
Product (DG00987): D00995<JP> D00998<JP/US>

[Cross-references]
CAS: 59-99-4
PubChem: 96024949
ChEBI: 7514
LigandBox: D08261
J-GLOBAL: J4.797J
